Organism: Mus musculus

Ligands in cell-cell communication lists:
Dsg2 (Desmoglein-2): listed by ConnectomeDB2025, LIANA mouse consensus, NicheNet v1; inferred from the human pair; predicted; PMID 27298358
Dsg1a (Desmoglein-1-alpha): listed by ConnectomeDB2025, NicheNet v1; inferred from the human pair; predicted; PMID 27298358
Dsc2 (Desmocollin-2): listed by NicheNet v1; predicted
Dsg3 (Desmoglein-3): listed by ConnectomeDB2025; inferred from the human pair; PMID 27298358
Dsg4 (Desmoglein-4): listed by ConnectomeDB2025; inferred from the human pair; PMID 27298358

Receptor: Dsc1
Protein name: Desmocollin-1